Automatic matches of the figure's words to Homo sapiens gene names (unchecked): PAEP, A4GALT, PPT1, MB

Caption: (A) Distribution of C4cycle genes between mesophyll and bundle sheath cells. Preferential gene expression in the mesophyll and bundle sheath is indicated by blue or red color, respectively. AMK, AMP kinase; CA, carbonic anhydrase; DIT1+2, dicarboxylate transporter 1+2; MDH, NADP-dependent malate dehydrogenase; MEP, mesophyll envelope protein; NADP-ME, NADP-dependent malic enzyme; PEPC, phosphoenolpyruvate carboxylase; PEPC-PK, phosphoenolpyruvate carboxylase protein kinase; PPA3+4, pyrophosphorylase 3+4; PPDK, pyruvate phosphate dikinase; PPT, phosphoenolpyruvate phosphate translocator; PPDK-RP, PPDK regulatory protein; RubisCO, ribulose bisphosphate carboxylase/oxygenase; TPT, triosephosphate phosphate translocator. (B) RNA in situ hybridization of Sorghum bicolor leaves with probes for transcripts related to the C4pathway. Scale bars=50 µm.
Paper: Most photorespiratory genes are preferentially expressed in the bundle sheath cells of the C4 grass Sorghum bicolor . Florian Döring, et al. J Exp Bot. 2016 May;67(10):3053-3064. PMC4867894, F3
Pathway figure: Distribution of C4cycle genes between mesophyll and bundle sheath cells
